EC 3.1.4.60: pApA phosphodiesterase

Other names: pApA hydrolase
Class: Hydrolases (EC 3.-.-.-) > Acting on ester bonds (EC 3.1.-.-) > Phosphoric diester hydrolases (EC 3.1.4.-)
Reaction catalysed:
- 5'-O-phosphonoadenylyl-(3'->5')-adenosine + H2O = 2 AMP + H(+)
Rhea reactions: 5'-O-phosphonoadenylyl-(3'->5')-adenosine + H2O = 2 AMP + H(+) (RHEA:59180)
Comments:
- The enzyme, characterized from the Gram-positive bacterium Staphylococcus aureus, is a cytoplasmic protein that contains a DHH/DHHA1 domain.
- It can act on cyclic di-3',5'-adenylate with a much lower activity (cf. EC 3.1.4.59).
- Activity requires Mn(2+) and is inhibited by ppGpp.
